SynGO synapse annotation of Rpl15
GO-CAM causal activity model. Organism: Mus musculus.
Rationale: 18/5/2018 Pim rule: NAS_CPLX_1 rationale: Ribosomes are present in the axonal compartment (Fig.1, RL22 used as marker protein using the RiboTag mouse line; electron and fluorescence microscopy) and protein translation is shown to occur in this compartment (PMID:27321671). RL15 is a generally accepted constituent of the ribosome. No functions of RL15 are known independent from the ribosomal complex. Inference to term "ribosome (GO:0005840)" part_of "presynapse (GO:0098793)" is trivial. C_ref CC: SynGO ID #1681 ("presynaptic ribosome") P_inf CC: SynGO ID #3146 P_inf CC additional: - Distler et al.(2014), PMID:25211037, Table S1, prep:synapse Complex membership: RL15 protein is a fixed member of the 60S ribosomal subunit complex. - Shown in crystal structure (PMID:28138070, see Fig.1, name: eL15) - GO annotations to "structural constituent of ribosome (GO:0003735)" (ISO and IEA). Experimental description: "In-depth protein profiling of the postsynaptic density from mouse hippocampus using data-independent acquisition proteomics."
Gene products: Rpl15

Annotated activities:
1. activity of Rpl15 [author statement without traceable support: PMID 25211037]
   occurs in: ribosome (part of presynapse) [PMID 25211037]